Relations of Homo sapiens MRTFA in PhosphoSitePlus, through Pathway Commons

MRTFA has its phosphorylation controlled by CDK2 [PMID 18847512, 24782567, 25159151, 27251275]; MAPK1 [PMID 18669648, 18694962, 19413330, 19651622, 19664995, 20068231 and 22 more]; MAPK14 [PMID 18669648, 20363803, 21983960, 22424773, 22496350, 22964224 and 9 more]; MAPK3 [PMID 18669648, 18694962, 19413330, 19651622, 19664995, 20068231 and 22 more]; MAPKAPK2 [PMID 18669648, 20363803, 21983960, 22424773, 22496350, 22964224 and 9 more].